Relations of Homo sapiens CACNA1C in PhosphoSitePlus, through Pathway Commons

CACNA1C has its phosphorylation controlled by PRKACA [PMID 22100296, 22310722, 24719451, 27251275, 29123182, 31759979]; PRKD1 [PMID 22100296, 22310722, 24719451, 27251275, 31759979]; SRC [PMID 17942635].
CACNA1C has its state changed by PRKACA [PMID 10433257, 22100296, 22310722, 24719451, 27251275, 29123182 and 1 more].